Long-Term Continuous Corticosterone Treatment Decreases VEGF Receptor-2 Expression in Frontal Cortex
Long-Term Continuous Corticosterone Treatment Decreases VEGF Receptor-2 Expression in Frontal Cortex. Kristy R. Howell, et al. PLoS One. 2011;6(5):e20198. PMC3103541, F8

The signaling events induced by corticosterone (CORT) are mediated through the Glucocorticoid receptor (GR). The reduction in Flk1 levels following long-term continuous CORT exposure results in the activation of PTEN, but inhibition of Akt and mTOR phosphorylation. The effects of CORT on Flk1 are mediated through calcium (Ca2+). CORT exposure results in increased levels of VEGF in cortex. The role of VEGF in Flk1 regulation (or vice versa) under CORT exposure remains unknown. Solid arrows represent activation, whereas dashed arrows represent inhibition of the pathways.

Candidate Homo sapiens genes, from OCR of the figure and alias matching: CORT, PTEN, MTOR
